Target family: M14: Carboxypeptidase A
Class: enzyme

Members:
AE binding protein 1: AEBP1 (AE binding protein 1)
Carboxypeptidase A1 (pancreatic): CPA1 (carboxypeptidase A1)
Carboxypeptidase A2 (pancreatic): CPA2 (carboxypeptidase A2)
Carboxypeptidase A3 (mast cell): CPA3 (carboxypeptidase A3)
Carboxypeptidase A4: CPA4 (carboxypeptidase A4)
Carboxypeptidase A5: CPA5 (carboxypeptidase A5)
Carboxypeptidase A6: CPA6 (carboxypeptidase A6)
Carboxypeptidase B1 (tissue): CPB1 (carboxypeptidase B1)
Carboxypeptidase B2 (plasma): CPB2 (carboxypeptidase B2)
Carboxypeptidase D: CPD (carboxypeptidase D)
Carboxypeptidase E: CPE (carboxypeptidase E)
Carboxypeptidase M: CPM (carboxypeptidase M)
Carboxypeptidase N, polypeptide 1: CPN1 (carboxypeptidase N subunit 1)
Carboxypeptidase N, polypeptide 2: CPN2 (carboxypeptidase N subunit 2)
Carboxypeptidase O: CPO (carboxypeptidase O)
Carboxypeptidase Q: CPQ (carboxypeptidase Q)
Carboxypeptidase X (M14 family), member 1: CPXM1 (carboxypeptidase X, M14 family member 1)
Carboxypeptidase X (M14 family), member 2: CPXM2 (carboxypeptidase X, M14 family member 2)
Carboxypeptidase Z: CPZ (carboxypeptidase Z)